ephb4b (ZFIN:ZDB-GENE-990415-65)
Organism: Danio rerio
Type: Gene Ontology causal activity model

Annotated activities:
- ephb4b acts causally upstream of or within Kupffer's vesicle development [mutant phenotype: PMID 27287807]